Pathway figure: TLR diversity, ligands, and signaling
Paper: Pattern Recognition Receptors in Cancer Progression and Metastasis. Sanjay Pandey, et al. Cancer Growth Metastasis. 2015;8:25-34. PMC4514171, Figure 1
Possible Homo sapiens genes, matched automatically to the figure's text: TLR2, TLR6, TLR1, TLR4, TIRAP, MYD88, IRAK1, TLR7, TLR9, TLR3, TRAF6, TBK1

Caption: TLR diversity, ligands, and signaling. TLRs are expressed on the epithelial and immune cells on the plasma membrane (TLR1, TLR2, TLR4, and TLR5) and endosomal membrane (TLR3, TLR7, and TLR9). Pathogenic PAMPS are the natural ligands of TLRs: eg, bacterial lipid-derived macromolecules are ligands for TLR1, TLR2, TLR4, and TLR6, while nucleic acid derivatives like dsDNA (TLR3) nucleotide complexes with other macromolecules (TLR7) and the CpG nucleotide sequence (TLR9). TLR signaling in an MyD88-dependent and TRIF-mediated (MyD88-independent) pathway leads to the translocation of AP-1, NF-κB, and IRF-3, respectively, to the nucleus, which induces the transcriptional activation of pro-inflammatory genes.
